A lipid-related gene of Macaca mulatta (LIPID MAPS Proteome Database).

The entry described above is BCO2, beta-carotene oxygenase 2 (Macaca mulatta).